Glycan: Mannose-capped lipoarabinomannan
KEGG glycan G13115
Also called: ManLAM; (Araf)17 (Man)13 (acyl)2 (Ino-P)1

[Properties]
* Composition: (Araf)17 (Man)13 (acyl)2 (Ino-P)1

[Pathways]
* Lipoarabinomannan (LAM) biosynthesis (map00571)
* Metabolic pathways (map01100)
* C-type lectin receptor signaling pathway (map04625)
* Tuberculosis (map05152)

[References]
* Nigou J et al. Lipoarabinomannans: from structure to biosynthesis. Biochimie 85:153-66 (2003) PMID:12765785
* Angala SK et al. Covalent modifications of polysaccharides in mycobacteria. Nat Chem Biol 14:193-198 (2018) PMID:29443974
